DL-Serine (cpd30743) in ModelSEED biochemistry

formula C3H7NO3, charge 0, mass 105.0; SMILES [NH3+]C(CO)C(=O)[O-]; InChIKey MTCFGRXMJLQNBG-UHFFFAOYSA-N

Synonyms: 2-Amino-3-hydroxypropionic acid; 3-Hydroxyalanine

KEGG C00716

Formed in:
- Cysteine => DL-Serine (rxn39366)
Consumed in:
- DL-Serine => NH3 + Pyruvate (rxn35580, EC 4.3.1.15)